MNXR206003: reaction in the MetaNetX namespace

Reaction: losartan (MNXM1108372) + H(+) (MNXM1) + O2 (MNXM735438) + NADPH (MNXM738702) = Losartan-M2 (MNXM1560666) + NADP(+) (MNXM5) + H2O (WATER)
Mass and charge balanced.

The same reaction in each source database:
- VMH LSTNM2hr: O2 + h + Nicotinamide adenine dinucleotide phosphate - reduced + Losartan => Water + Nicotinamide adenine dinucleotide phosphate + Losartan-M2
